Negative Feedback and Cross-Regulation of the Canonical and Non-Canonical NFKB Pathways
NF-κB: master regulator of cellular responses in health and disease. Alexander Hoffmann, et al. Immun Inflamm. 2025 Sep 4;1(1). PMC12883533, F2

Negative Feedback and Cross-Regulation of the Canonical and Non-Canonical NF-κB Pathways. The diagram depicts negative feedback mechanisms via IκB proteins and A20 in the canonical pathway, and IKKα onto NIK in the non-canonical pathway. There are cross-talk mechanisms such as NIK activating the canonical NEMO-containing IKK complex or canonically-activated inducing p100 or A20 synthesis

Possible Homo sapiens genes, matched automatically to the figure's text: RIPK1, TRAF2, TRAF3, AN, RELA, RELB, BCL3
